iMM1415: Eicosanoid Metabolism
Organism: Mus musculus
25 reactions and 24 genes.

1. Arachidonate 12-lipoxygenase R (ALOX12R), EC 1.13.11.-
   Arachidonic acid + O2 → 12R-Hydroperoxyeicosatetraenoate  (cytosol)
   Genes: Alox12b

2. Arachidonate 15-lipoxygenase (ALOX15), EC 1.13.11.33
   Arachidonic acid + O2 → 15-Hydroperoxyeicosatetraenoic acid  (cytosol)
   Genes: Alox8 or Alox15

3. Arachidonate 5-lipoxygenase (ALOX5), EC 1.13.11.34
   Arachidonic acid + O2 → 5-Hydroperoxy-6-trans-8,11,14-cis-eicosatetraenoate  (cytosol)
   Genes: Alox5

4. Arachidonate 5-lipoxygenase (ALOX52), EC 1.13.11.34
   5-Hydroperoxy-6-trans-8,11,14-cis-eicosatetraenoate → H2O + Leukotriene A4 cytosol  (cytosol)
   Genes: Alox5

5. Leukotriene A-4 hydrolase (LTA4H), EC 3.3.2.6
   H2O + Leukotriene A4 cytosol → Leukotriene B4(1-)  (cytosol)
   Genes: Lta4h

6. Carbonyl reductase [NADPH] 1 (CBR1), EC 1.1.1.197
   H+ + NADPH + (13E)-11alpha-Hydroxy-9,15-dioxoprost-13-enoate → NADP+ + Prostaglandin E1  (cytosol)
   Genes: Cbr1

7. Carbonyl reductase [NADPH] 1 (CBR2), EC 1.1.1.189
   H+ + NADPH + Prostaglandin E2 → NADP+ + Prostaglandin F2alpha  (cytosol)
   Genes: Cbr1

8. Arachidonate 12-lipoxygenase (ALOX12)
   Arachidonic acid + O2 → 12-Hydroperoxyeicosa-5,8,10,14-tetraenoate  (cytosol)
   Genes: Alox12

9. Leukotriene C4 carboxypeptidase (LTC4CP)
   H2O + Leukotriene C4 ER ⇌ Glycine + Leukotriene F4 cytosol  (cytosol)

10. Leukotriene D4 dipeptidase (LTD4DP), EC 3.4.14.6
   H2O + Leukotriene D4 ER ⇌ Glycine + Leukotriene E4 cytosol  (cytosol)

11. Gamma-glutamyltransferase (GGT6), EC 2.3.2.-
   L-Glutamate + Leukotriene E4 cytosol ⇌ H2O + Leukotriene F4 cytosol  (cytosol)

12. Leukotriene C4 synthase (LTC4Sr), EC 4.4.1.20
   Reduced glutathione + Leukotriene A4 cytosol → Leukotriene C4 ER  (endoplasmic reticulum)
   Genes: Ltc4s or Mgst3 or Ltc4s or Mgst2

13. Gamma-glutamyltransferase 5 (GGT5r), EC 3.4.19.14
   H2O + Leukotriene C4 ER ⇌ L-Glutamate + Leukotriene D4 ER  (endoplasmic reticulum)
   Genes: Ggt5

14. Cytochrome P450 4B1 (P4504B1r)
   Arachidonic acid + H+ + NADPH + O2 → 12 hydroxy arachidonic acid + H2O + NADP+  (endoplasmic reticulum)
   Genes: Cyp2f2

15. Cytochrome p450 4F12/4F2 (P4504F121r)
   Arachidonic acid + H+ + NADPH + O2 → H2O + NADP+ + W-hydroxyl arachidonic acid  (endoplasmic reticulum)
   Genes: Cyp4f14

16. Cytochrome p450 4F12/4F2 (P4504F122r)
   H+ + Leukotriene B4(1-) + NADPH + O2 → H2O + W-hydroxyl leukotriene B4 + NADP+  (endoplasmic reticulum)
   Genes: Cyp4f18 or Cyp4f15 or Cyp4f14

17. Cytochrome p450 leukotriene B4 (P450LTB4r)
   W-hydroxyl leukotriene B4 + NADPH + 1.5 O2 → 2 H2O + W-carboxy leukotriene B4 + NADP+  (endoplasmic reticulum)

18. Cytochrome p450 4F8 (P4504F81r)
   Arachidonic acid + H+ + NADPH + O2 → 18 hydroxy arachidonic acid + H2O + NADP+  (endoplasmic reticulum)
   Genes: Cyp4f17

19. Prostaglandin G/H synthase (PGS)
   Arachidonic acid + H+ + NADPH + 2 O2 → H2O + NADP+ + Prostaglandin H2  (cytosol)
   Genes: Ptgs2 or Ptgs1

20. Prostaglandin-H2 D-isomerase [Precursor] (PGDI), EC 5.3.99.2
   Prostaglandin H2 ⇌ Prostaglandin D2  (cytosol)
   Genes: Ptgds or Hpgds

21. Prostaglandin G/H synthase (PGSr)
   Arachidonic acid + H+ + NADPH + 2 O2 → H2O + NADP+ + Prostaglandin H2  (endoplasmic reticulum)
   Genes: Ptgs2 or Ptgs1

22. Prostaglandin-H2 D-isomerase [Precursor] (PGDIr), EC 5.3.99.2
   Prostaglandin H2 ⇌ Prostaglandin D2  (endoplasmic reticulum)
   Genes: Ptgds or Hpgds

23. Prostaglandin E synthase (PGESr), EC 5.3.99.3
   Prostaglandin H2 ⇌ Prostaglandin E2  (endoplasmic reticulum)
   Genes: Ptges2 or Ptges2 or Ptges or Ptges2 or Ptges or Ptges2

24. Prostaglandin I2 synthase (PGISr), EC 5.3.99.4
   Prostaglandin H2 ⇌ Prostaglandin I2  (endoplasmic reticulum)
   Genes: Ptgis

25. Thromboxane-A synthase (TXASr), EC 5.3.99.5
   Prostaglandin H2 → Thromboxane A2  (endoplasmic reticulum)
   Genes: Tbxas1

Genes: Alox12b, Alox8, Alox15, Alox5, Cbr1, Ggt5, Alox12, Lta4h, Ltc4s, Mgst3, Mgst2, Cyp2f2, Cyp4f14, Cyp4f18, Cyp4f15, Cyp4f17, Ptgds, Hpgds, Ptges2, Ptges, Ptgis, Ptgs2, Ptgs1, Tbxas1